UDP-glucose:betanidin 5-O-beta-D-glucosyltransferase
KEGG reaction R08822

[Equation]
Betanidin + UDP-glucose <=> Betanin + UDP

[Compounds]
UDP (C00015, C9H14N2O12P2)
UDP-glucose (C00029, C15H24N2O17P2)
Betanidin (C08539, C18H16N2O8)
Betanin (C08540, C24H26N2O13)

[Substrate-product pairs]
UDP / UDP-glucose (RC00005)
Betanidin / Betanin (RC00171)

[Pathways]
Betalain biosynthesis (map00965)
Metabolic pathways (map01100)
Biosynthesis of secondary metabolites (map01110)

[Modules]
Betacyanin biosynthesis, L-tyrosine => amaranthin (M00961)

[Enzymes]
(EC 2.4.1.-)

[Orthologs]
betanidin 5-O-glucosyltransferase (K15774)
